(Gal)3 (GalNAc)1 (GlcNAc)4
KEGG glycan G00217

Properties
  Mass: 1520.4
  Composition: (Gal)3 (GalNAc)1 (GlcNAc)4

Cross-references
  GlyTouCan: G79422UG
  JCGGDB: JCGG-STR007955
